PCDH10: pathway-derived functional interactions
Reactome functional interaction network. Organism: Homo sapiens.

PCDH10 is acted on by [catalysis, same complex, shared input] CTNNB1.
PCDH10 is functionally linked, without direction, to [same complex, shared input] ACTA1, ACTA2, ACTB, ACTBL2, ACTC1, ACTG1, ACTG2, CTNNA2.
PCDH10 is functionally linked, without direction, to [same complex] CTNNA1, CTNNA3, CTNNAL1.
PCDH10 is functionally linked, without direction, to [shared input] CDH1, CDH10, CDH11, CDH12, CDH13, CDH15, CDH16, CDH17, CDH18, CDH19, CDH20, CDH22, CDH23, CDH24, CDH3, CDH4, CDH5, CDH6, CDH7, CDH8, CDH9, CDHR1, CDHR2, CELSR1, CELSR2, CELSR3, DCHS1, FAT1, FAT2, PCDH1, PCDH11X, PCDH11Y, PCDH12, PCDH15, PCDH20, PCDH7, PCDH8, PCDH9, PCDHA1, PCDHA10, PCDHA11, PCDHA12, PCDHA13, PCDHA2, PCDHA3, PCDHA4, PCDHA5, PCDHA6, PCDHA7, PCDHA8, PCDHA9, PCDHAC1, PCDHAC2, PCDHB1, PCDHB10, PCDHB11, PCDHB12, PCDHB13, PCDHB14, PCDHB15, PCDHB16, PCDHB2, PCDHB3, PCDHB4, PCDHB5, PCDHB6, PCDHB7, PCDHB8, PCDHGA1, PCDHGA10, PCDHGA11, PCDHGA12, PCDHGA2, PCDHGA3, PCDHGA5, PCDHGA6, PCDHGA7, PCDHGA8, PCDHGB1, PCDHGB2, PCDHGB4, PCDHGB6, PCDHGB7, PCDHGC3, PCDHGC4, PCDHGC5.